1-myristoyl-2-palmitoleoyl phosphatidate (cpd34010) in ModelSEED biochemistry

formula C33H61O8P, charge -2, mass 616.814; SMILES CCCCCC/C=C\CCCCCCCC(=O)O[C@H](COC(=O)CCCCCCCCCCCCC)COP(=O)([O-])[O-]; InChIKey ALDWDBNWDITVID-UFOOELKISA-L

Synonyms: 1-myristoyl-2-palmitoleoyl-sn-glycerol 3-phosphate

MetaCyc CPD-18380

Formed in:
- 1-tetradecanoyl-sn-glycerol 3-phosphate + Palmitoleoyl-ACPs <=> ACP + 1-myristoyl-2-palmitoleoyl phosphatidate (rxn42092)
- 1-tetradecanoyl-sn-glycerol 3-phosphate + 16:1-delta9-CoA <=> CoA + 1-myristoyl-2-palmitoleoyl phosphatidate (rxn45173)